RHEA:16005: galactarate dehydratase

Enzyme classification: EC 4.2.1.42, galactarate dehydratase
Equation: galactarate = 5-dehydro-4-deoxy-D-glucarate + H2O
Left side:
- galactarate [galactarate(2−)]: CHEBI:16537; formula C6H8O8, charge -2; SMILES O=C([O-])[C@@H](O)[C@H](O)[C@H](O)[C@@H](O)C(=O)[O-]
Right side:
- 5-dehydro-4-deoxy-D-glucarate [5-dehydro-4-deoxy-D-glucarate(2−)]: CHEBI:42819; formula C6H6O7, charge -2; SMILES O=C([O-])C(=O)C[C@H](O)[C@@H](O)C(=O)[O-]
- H2O [water]: CHEBI:15377; formula H2O, charge 0; SMILES O
Reaction SMILES (left to right): O=C([O-])[C@@H](O)[C@H](O)[C@H](O)[C@@H](O)C(=O)[O-]>>O=C([O-])C(=O)C[C@H](O)[C@@H](O)C(=O)[O-].[H]O[H]
Status: approved, chemically balanced.
Gene Ontology function: GO:0008867 galactarate dehydratase activity
Cross-references: EcoCyc GALACTARDEHYDRA-RXN; MetaCyc GALACTARDEHYDRA-RXN; KEGG R05608

Enzymes curated in Swiss-Prot (3 proteins, 3 organisms):
- Escherichia coli (strain K12): garD, Galactarate dehydratase (L-threo-forming) (P39829; physiological direction left-to-right; experimental; PMID:31811683, PMID:9772162)
- Salmonella typhimurium (strain LT2 / SGSC1412 / ATCC 700720): STM3697, L-talarate/galactarate dehydratase (Q8ZL58; physiological direction left-to-right; experimental; PMID:17649980, PMID:29248502)
- Bacillus subtilis (strain 168): garD, Probable galactarate dehydratase (L-threo-forming) (P42240; by similarity)

Literature: PMID:17649980, PMID:19883118, PMID:9772162
